Riboflavin biosynthesis in Shigella sonnei (strain Ss046)

Class: Cofactor biosynthesis

Sub-pathway: 2-hydroxy-3-oxobutyl phosphate from D-ribulose 5-phosphate
Step 1 of 1: 3,4-dihydroxy-2-butanone 4-phosphate synthase, gene ribB (SSON_3178), UniProt Q3YXK0, EC 4.1.99.12
  D-ribulose 5-phosphate = (2S)-2-hydroxy-3-oxobutyl phosphate + formate + H(+) [RHEA:18457]
  Cofactors: Mg(2+), Mn(2+)
  Evidence for the pathway: by sequence model

Sub-pathway: 5-amino-6-(D-ribitylamino)uracil from GTP
Step 1 of 4: GTP cyclohydrolase-2, gene ribA (SSON_1863), UniProt Q3Z127, EC 3.5.4.25
  GTP + 4 H2O = 2,5-diamino-6-hydroxy-4-(5-phosphoribosylamino)-pyrimidine + formate + 2 phosphate + 3 H(+) [RHEA:23704]
  Cofactors: Zn(2+)
  Evidence for the pathway: by sequence model

Sub-pathway: riboflavin from 2-hydroxy-3-oxobutyl phosphate and 5-amino-6-(D-ribitylamino)uracil
Step 1 of 2: 6,7-dimethyl-8-ribityllumazine synthase, gene ribH (SSON_0392), UniProt Q3Z4Z4, EC 2.5.1.78
  (2S)-2-hydroxy-3-oxobutyl phosphate + 5-amino-6-(D-ribitylamino)uracil = 6,7-dimethyl-8-(1-D-ribityl)lumazine + phosphate + 2 H2O + H(+) [RHEA:26152]
  Function: Catalyzes the formation of 6,7-dimethyl-8-ribityllumazine by condensation of 5-amino-6-(D-ribitylamino)uracil with 3,4-dihydroxy-2-butanone 4-phosphate. This is the penultimate step in the biosynthesis of riboflavin.
  Evidence for the pathway: by sequence model
